Plantago herb extract
KEGG drug D04333
Also called: Hustagin (TN)

## Properties
Source: Plantago asiatica
Component: Aucubin, Plantamajoside, Acteoside, Hellicoside, Plantaginin, 6-Hydroxyluteolin-7-glucoside, beta-Sitosterol, Homoplantaginin, Ursolic acid

## Efficacy
Antitussive, Expectorant

## Classification
Classification of Japanese OTC drugs > Agents for respiratory organs > 26 Antitussives and expectorants
Risk category of Japanese OTC drugs > Third-class OTC drugs > Crude drugs > Plantago herb
Crude drugs > Dicot plants: asterids > Plantaginaceae (plantain family)

## Comment
Plantaginaceae (plantain family) Plantain herb (flower season)
Major component: Plantaginin

## Cross-references
PubChem: 17398057
